cyp17a1 (ZFIN:ZDB-GENE-040213-2)
GO-CAM causal activity model. Organism: Danio rerio.

Annotated activities:
- cyp17a1 has 17-alpha,20-alpha-dihydroxypregn-4-en-3-one dehydrogenase [NAD(P)+] activity [direct assay: PMID 25533464]
- cyp17a1 acts causally upstream of or within progesterone metabolic process [direct assay: PMID 25533464]
- cyp17a1 acts causally upstream of or within androst-4-ene-3,17-dione biosynthetic process [direct assay: PMID 25533464]
- cyp17a1 has steroid 17-alpha-monooxygenase activity [direct assay: PMID 25533464]